CTP biosynthesis via de novo pathway in Clostridium botulinum (strain Hall / ATCC 3502 / NCTC 13319 / Type A)

Class: Pyrimidine metabolism

Sub-pathway: UDP from UMP (UMPK route)
Step 1 of 1: Uridylate kinase, gene pyrH (CBO2433), UniProt A5I4L0, EC 2.7.4.22
  UMP + ATP = UDP + ADP [RHEA:24400]
  Regulation: Allosterically activated by GTP. Inhibited by UTP.
  Location: Cytoplasm
  Evidence for the pathway: by sequence model
